Text mining of the figure suggests these Mus musculus genes: Ps, Bid, Bax, ag

Caption: Mechanisms of cell death induced by free PS and photoimmunoconjugates (PICs). PICs bind to the corresponding receptor on the cell surface and are internalized through a receptor-mediated endocytosis pathway. The endocytosed PICs are sorted to the lysosome where they are cleaved, and the PS is released. Certain PSs diffuse through the cell membrane and localize to subcellular organelles, such as mitochondria. Depending on the PS formulation, the cells may undergo either lysosomal photodamage or mitochondrial photodamage leading to apoptosis/necrosis. Adapted from Nath et al. (2019) [].
Paper: Photoimmunotherapy of Ovarian Cancer: A Unique Niche in the Management of Advanced Disease. Shubhankar Nath, et al. Cancers (Basel). 2019 Dec;11(12):1887. PMC6966499, F2
Pathway figure: Cell death induced by free PS and photoimmunoconjugates (PICs)
